EC 4.2.1.75: uroporphyrinogen-III synthase (BRENDA) (part 1 of 3)
Reaction: Hydroxymethylbilane = uroporphyrinogen III + H2O
Class: Lyases > Carbon-oxygen lyases > Hydro-lyases
Synonyms: Uroporphyrinogen-III cosynthase, Porphobilinogenase, Isomerase, uroporphyrinogen, Uroporphyrinogen isomerase, Synthase, uroporphyrinogen III co-, URO-synthase, Uroporphyrinogen III cosynthase, Uroporphyrinogen III co-synthase, Uroporphyrinogen III synthase, Hydroxymethylbilane hydrolyase [cyclizing], UROIIIS, Uroporphyrinogen-III cosynthetase, UROS, U3S, uro'gen III synthase, hydroxymethylbilane hydrolyase, cyclizing, uroporphyrinogen-III-synthase, URO synthase, CobA/HemD
BRENDA pathways: heme metabolism
KEGG pathways: Biosynthesis of secondary metabolites; Microbial metabolism in diverse environments; Porphyrin metabolism
MetaCyc pathways: tetrapyrrole biosynthesis I (from glutamate); tetrapyrrole biosynthesis II (from glycine)

Protein:
- Euglena gracilis, Homo sapiens, Rattus norvegicus, Escherichia coli, Mus musculus, Cereibacter sphaeroides, Gallus gallus, Saccharomyces cerevisiae, Bacillus subtilis, Synechococcus elongatus PCC 7942 = FACHB-805, Felis catus, Hordeum vulgare [Hart 1985, Tsai 1987, Clement 1982, Kohashi 1984, Alwan 1988, Smythe 1988, Levin 1971, Wright 1983, Frydman 1974, Jordan 1980, Sasarman 1987, Stamford 1995, Alwan 1989, Kohashi 1988, Stark 1993, Stark 1986, Schubert 2002, Roessner 2002, Wiederholt 2006, Li 2007, Vargas 2008, Bishop 2010, Clavero 2010, Kang 2009, Ayliffe 2009]
- further papers [Fortian 2011a, Fortian 2011b]
- wheat; Triticum aestivum [Stevens 1968]
- cobA (Q50EH6) (uroporphyrinogen III synthase/methyltransferase gene cobA/hemD); Limosilactobacillus reuteri, Limosilactobacillus reuteri CRL 1098 [Vannini 2011]
- hemD (Q88B90); Pseudomonas syringae [Fortian 2011a]
- hemD (Q88B90) (pv. tomato, gene pspto_0129); Pseudomonas syringae, Pseudomonas syringae DC3000 [Peng 2011]
- Q1ET39; Danio rerio [Hanaoka 2007]
- TT_C0312 (Q72KM1); Thermus thermophilus, Thermus thermophilus HB27 / ATCC BAA-163 / DSM 7039 [Schubert 2008]
- TTHA0671 (Q5SKH2), TT_C0312 (Q72KM1); Thermus thermophilus [Szilagyi 2017]
- UROS (O48721); Arabidopsis thaliana [Tan 2008]
- UROS (P10746); Homo sapiens [Mathews 2001, Omata 2004, Cunha 2007, Fortian 2009, Silva 2008, Ben Bdira 2014, Moghbeli 2012, Aguilera 2016, Szilagyi 2017]
- Uros (P51163); Mus musculus [Bishop 2006]

Reaction and mechanism:
- hydroxymethylbilane = uroporphyrinogen III + H2O (in the presence of hydroxymethylbilane synthase EC 4.3.1.8, enzyme forms uroporphyrinogen III from porphobilinogen, Tyr166 is essential for catalysis and/or substrate binding); Synechococcus elongatus PCC 7942 = FACHB-805 [Roessner 2002]
- hydroxymethylbilane = uroporphyrinogen III + H2O (in the presence of hydroxymethylbilane synthase EC 4.3.1.8, enzyme forms uroporphyrinogen III from porphobilinogen, reaction mechanism, does not require acid/base catalysis, active site structure); Homo sapiens [Schubert 2002, Mathews 2001]
- hydroxymethylbilane = uroporphyrinogen III + H2O (reaction mechanism via azafulvene and azofulvene intermediates, the product binds between the two domains and is held in place by a network of hydrogen bonds between the products side chain carboxylates and the proteins main chain amides. Interactions of the product A and B ring carboxylate side chains with both structural domains of U3S appear to dictate the relative orientation of the domains in the closed enzyme conformation and likely remain intact during catalysis. The product C and D rings are less constrained in the structure, consistent with the conformational changes required for the catalytic cyclization with inversion of D ring orientation. A conserved tyrosine residue is potentially positioned to facilitate loss of a hydroxyl from the substrate to initiate the catalytic reaction, overview); Thermus thermophilus [Schubert 2008]
- hydroxymethylbilane = uroporphyrinogen III + H2O (reaction mechanism, modeling involving Tyr168, overview); Homo sapiens [Fortian 2011a]
- hydroxymethylbilane = uroporphyrinogen III + H2O (reaction mechanism, modelling, overview); Homo sapiens [Silva 2008]

Natural substrates and products:
- hydroxymethylbilane synthase and uroporphyrinogen III synthase catalyze two consecutive reactions, the third and fourth step, in the heme biosynthetic pathway, generating the first linear and the first cyclic tetrapyrroles, respectively. Hydroxymethylbilane synthase, 2.5.1.61, and uroporphyrinogen III synthase may function independently and sequentially with hydroxymethylbilane as a free intermediate, heme biosynthetic pathway, overview. Hypoxia downregulates UROS mRNA expression in hepatic cells, reduction of UROS mRNA is associated with the accumulation of hypoxia-inducible factor 1alpha under normoxia. Deferoxamine, cobalt chloride, or hypoxia downregulate UROS mRNA expression in hepatic cells, reduction of UROS mRNA is associated with the accumulation of hypoxia-inducible factor 1alpha under normoxia; Homo sapiens [Vargas 2008]
- uroporphyrinogen III synthase functions as heme synthesis enzyme during hematopoietic development of Danio rerio; Danio rerio [Hanaoka 2007]
- Hydroxymethylbilane -> ?; Homo sapiens, Rattus norvegicus [Tsai 1987, Clement 1982, Smythe 1988, Wright 1983]
- Hydroxymethylbilane -> ? (synthesis of uroporphyrinogen III, key intermediate for biosynthesis of tetrapyrrolic compounds like chlorophylls, hemes, cytochromes and vitamin B12); Euglena gracilis, Escherichia coli [Hart 1985, Alwan 1988]
- Hydroxymethylbilane -> Uroporphyrinogen III; Thermus thermophilus, Thermus thermophilus HB27 / ATCC BAA-163 / DSM 7039 [Schubert 2008]
- hydroxymethylbilane -> uroporphyrinogen III + H2O; Homo sapiens, Pseudomonas syringae, Pseudomonas syringae DC3000 [Kang 2009, Fortian 2011a, Peng 2011, Fortian 2011b, Ben Bdira 2014, Moghbeli 2012]
- hydroxymethylbilane -> uroporphyrinogen III + H2O (a step in tetrapyrrole biosynthesis, e.g. of chlorophyll, haem, sirohaem and bilins, overview); Arabidopsis thaliana [Tan 2008]
- hydroxymethylbilane -> uroporphyrinogen III + H2O (intramolecular rearrangement of the d-pyrrole group and ring closure); Homo sapiens [Vargas 2008]
- hydroxymethylbilane -> uroporphyrinogen III + H2O (the D-ring of the hydroxymethylbilane substrate binds to the enzyme in a conformation that shields its terminal portion from reacting with ring A and prevents the formation of the biologically useless uroporphyrinogen I, reaction mechanism, overview); Homo sapiens [Silva 2008]
- hydroxymethylbilane -> uroporphyrinogen III + H2O (the enzyme catalyzes the cyclization and D-ring isomerization of hydroxymethylbilane to uroporphyrinogen III, the cyclic tetrapyrrole and physiologic precursor of heme, chlorophyl, and corrin); Homo sapiens [Cunha 2007]
- hydroxymethylbilane -> uroporphyrinogen-III + H2O (fourth enzyme in heme biosynthesis. Congenital erythropoietic porphyria is a very rare disease that is inherited as an autosomal recessive trait and results from a profound deficiency of uroporphyrinogen III cosynthase, the fourth enzyme in heme biosynthesis. The degree of severity of clinical symptoms mainly depends on the amount of residual uroporphyrinogen III cosynthase activity); Homo sapiens [Wiederholt 2006]
- hydroxymethylbilane -> uroporphyrinogen-III + H2O (linear tetrapyrrole, fourth step in the biosynthesis of porphyrin, essential reaction, decreased enzyme activity leads to the autosomal recessive disorder congenital erythropetic porphyria; product: macrocyclic uroporphyrinogen III is a precurosr for synthesis of diverse compounds, e.g. heme, siroheme, chlorophyll, F430, and vitamin B12); Homo sapiens [Mathews 2001]
- hydroxymethylbilane -> uroporphyrinogen-III + H2O (macrocyclic, role of the enzyme in tetrapyrrole based copound biosynthesis, overview); Homo sapiens [Schubert 2002]

Substrates and products:
- coupled assay method for UROS activity measurement using purified recombinant Pseudomonas aeruginosa porphobilinogen synthase and Bacillus megaterium porphobilinogen deaminase to generate hydroxymethylbilane, the substrate for UROS, enzymatically from 5-aminolaevulinic acid; Arabidopsis thaliana [Tan 2008]
- Hydroxymethylbilane -> Uroporphyrinogen III; Euglena gracilis, Homo sapiens, Rattus norvegicus, Escherichia coli, Mus musculus, Triticum aestivum, Bacillus subtilis [Hart 1985, Tsai 1987, Clement 1982, Kohashi 1984, Alwan 1988, Smythe 1988, Levin 1971, Wright 1983, Frydman 1974, Stevens 1968, Sasarman 1987, Stamford 1995, Alwan 1989]
- Hydroxymethylbilane -> Uroporphyrinogen III (product: enzyme-product structure analysis, overview); Thermus thermophilus, Thermus thermophilus HB27 / ATCC BAA-163 / DSM 7039 [Schubert 2008]
- hydroxymethylbilane -> uroporphyrinogen III + H2O; Homo sapiens, Felis catus, Hordeum vulgare [Omata 2004, Cunha 2007, Bishop 2010, Clavero 2010, Ayliffe 2009]
- hydroxymethylbilane -> uroporphyrinogen III + H2O (enzymatic conversion of preuroporphyrinogen. The substrate must bind the enzyme in a conformation that prevents C19 from reacting with C20); Homo sapiens [Fortian 2011a]
- hydroxymethylbilane -> uroporphyrinogen III + H2O (the enzyme catalyzes the inversion of one of the four heterocyclic rings present in the substrate. Reaction mechanism analysis by high-level quantum mechanical calculations on model systems of the enzyme); Homo sapiens [Silva 2008]
- hydroxymethylbilane -> uroporphyrinogen III + H2O (uroporphyrinogen III synthase catalyses the cyclization of HMB with a concomitant inversion of the fourth ring of the porphyrin macrocycle, giving rise to uroporphyrinogen III); Arabidopsis thaliana [Tan 2008]
- hydroxymethylbilane -> uroporphyrinogen-III + H2O; Homo sapiens, Synechococcus elongatus PCC 7942 = FACHB-805 [Mathews 2001, Roessner 2002, Wiederholt 2006]
- hydroxymethylbilane -> uroporphyrinogen-III + H2O (linear tetrapyrrole); Homo sapiens [Schubert 2002]
- Preuroporphyrinogen -> Uroporphyrinogen III; Gallus gallus, Saccharomyces cerevisiae, Cereibacter sphaeroides, Cereibacter sphaeroides NCIB 8253 [Jordan 1980]

Metals and ions:
- bivalent ions fail to activate or stabilize the enzyme significantly; Escherichia coli [Alwan 1989]
- bivalent ions, such as MgCl2 up to 20 mM, fail to stimulate enzyme activity; Bacillus subtilis [Stamford 1995]
- no metal ions present in enzyme; Euglena gracilis [Hart 1985]
- no requirement; Escherichia coli [Alwan 1988]
- Ca2+ (activates); Homo sapiens, Rattus norvegicus [Tsai 1987, Clement 1982]
- K+ (activates); Homo sapiens [Tsai 1987]
- KCl (optimal concentration is 100 mM, wild-type enzyme); Rattus norvegicus [Li 2007]
- Mg2+ (activates); Homo sapiens, Rattus norvegicus [Tsai 1987, Clement 1982, Wright 1983]
- Na+ (activates); Homo sapiens, Rattus norvegicus [Tsai 1987, Clement 1982]

Activators (+):
- no bound cofactor; Euglena gracilis, Rattus norvegicus [Hart 1985, Smythe 1988]
- reduced pteroylpolyglutamate factor associated with enzyme, may function as cofactor; Rattus norvegicus [Kohashi 1984, Kohashi 1988]

Inhibitors (-):
- 5,5'-dithiobis(2-nitrobenzoate); Escherichia coli [Alwan 1989]
- Butane-2,3-dione; Bacillus subtilis [Stamford 1995]
- Butane-2,3-dione (20% residual activity after 45 min at 40 mM); Euglena gracilis [Hart 1985]
- Cd2+; Homo sapiens, Rattus norvegicus [Tsai 1987, Clement 1982]
- Coproporphyrins; Mus musculus [Levin 1971]
- Cu2+; Homo sapiens, Rattus norvegicus [Tsai 1987, Clement 1982]
- diethyl dicarbonate; Bacillus subtilis, Escherichia coli [Stamford 1995, Alwan 1989]
- diethyl dicarbonate (10% residual activity after 5 min at 0.41 mM); Euglena gracilis [Hart 1985]
- Hg2+; Homo sapiens, Rattus norvegicus [Tsai 1987, Clement 1982]
- hydroxylamine; Homo sapiens [Frydman 1974]
- iodoacetamide; Escherichia coli [Alwan 1989]
- iodoacetic acid; Escherichia coli [Alwan 1989]
- Macrocyclic spiro-lactam derivatives; Euglena gracilis [Stark 1993, Stark 1986]
- N-ethylmaleimide; Homo sapiens, Escherichia coli [Frydman 1974, Alwan 1989]
- NaN3 (25-30% residual activity with 1.0 mM); Euglena gracilis [Hart 1985]
- NaN3 (60% residual activity with 5.0 mM); Bacillus subtilis [Stamford 1995]
- NH4+; Homo sapiens [Frydman 1974]
- p-chloromercuribenzoate; Homo sapiens, Escherichia coli [Tsai 1987, Alwan 1989]
- p-hydroxymercuribenzoate; Homo sapiens [Frydman 1974]
- PbCl2; Rattus norvegicus [Clement 1982]
- Phenylglyoxal; Bacillus subtilis [Stamford 1995]
- Phenylglyoxal (50% residual activity after 1 min at 0.3 mM); Euglena gracilis [Hart 1985]
- pyridoxal 5'-phosphate; Euglena gracilis, Rattus norvegicus [Hart 1985, Smythe 1988]
- pyridoxal 5'-phosphate (Pyridoxal 5'-phosphate and subsequent treatment with NaBH4); Bacillus subtilis [Stamford 1995]
- sulphydryl reagents; Homo sapiens [Frydman 1974]
- uroporphyrinogen III (product inhibition); Euglena gracilis, Mus musculus [Hart 1985, Levin 1971]
- Uroporphyrins; Mus musculus [Levin 1971]
- Zn2+; Homo sapiens, Rattus norvegicus [Tsai 1987, Clement 1982]

KM:
- kinetic and thermodynamic analysis, thermodynamic versus kinetic stability, overview; Homo sapiens [Fortian 2011a]
- 0.00015 mM for Hydroxymethylbilane (pH not specified in the publication, temperature not specified in the publication); Homo sapiens [Fortian 2011a]
- 0.00033 mM for Hydroxymethylbilane; Bacillus subtilis [Stamford 1995]
- 0.005 mM for Hydroxymethylbilane; Escherichia coli [Alwan 1989]
- 0.005-0.02 mM for Hydroxymethylbilane; Homo sapiens [Tsai 1987]
- 0.01-0.02 mM for Hydroxymethylbilane; Escherichia coli [Alwan 1988]
- 0.012-0.04 mM for Hydroxymethylbilane; Euglena gracilis [Hart 1985]
- 0.05 mM for Hydroxymethylbilane (mutant enzyme C73R/A69E, pH and temperature not specified in the publication); Homo sapiens [Ben Bdira 2014]
- 0.06 mM for Hydroxymethylbilane (wild type enzyme, pH and temperature not specified in the publication); Homo sapiens [Ben Bdira 2014]
- 0.07 mM for Hydroxymethylbilane (mutant enzyme C73R/L43D, pH and temperature not specified in the publication); Homo sapiens [Ben Bdira 2014]
- 1.01 mM for Hydroxymethylbilane; Homo sapiens [Omata 2004]
- 10 mM for Hydroxymethylbilane (Km above 10 mM, mutant enzyme C73R, pH and temperature not specified in the publication); Homo sapiens [Ben Bdira 2014]

kcat:
- 10 s-1 for Hydroxymethylbilane (Km above 10 mM, mutant enzyme C73R, pH and temperature not specified in the publication); Homo sapiens [Ben Bdira 2014]
- 1200 s-1 for Hydroxymethylbilane (mutant enzyme C73R/L43D, pH and temperature not specified in the publication); Homo sapiens [Ben Bdira 2014]
- 170 s-1 for Hydroxymethylbilane (mutant enzyme C73R/A69E, pH and temperature not specified in the publication); Homo sapiens [Ben Bdira 2014]
- 30 s-1 for Hydroxymethylbilane; Homo sapiens [Omata 2004]
- 4.6 s-1 for Hydroxymethylbilane; Bacillus subtilis [Stamford 1995]
- 5.83 s-1 for Hydroxymethylbilane; Homo sapiens [Tsai 1987]
- 500 s-1 for Hydroxymethylbilane; Escherichia coli [Alwan 1989]
- 890 s-1 for Hydroxymethylbilane (wild type enzyme, pH and temperature not specified in the publication); Homo sapiens [Ben Bdira 2014]

kcat/KM:
- 1 mM-1 s-1 for Hydroxymethylbilane (kcat/Km less than 1 1/sec*mM, mutant enzyme C73R, pH and temperature not specified in the publication); Homo sapiens [Ben Bdira 2014]
- 15000 mM-1 s-1 for Hydroxymethylbilane (wild type enzyme, pH and temperature not specified in the publication); Homo sapiens [Ben Bdira 2014]
- 16000 mM-1 s-1 for Hydroxymethylbilane (mutant enzyme C73R/L43D, pH and temperature not specified in the publication); Homo sapiens [Ben Bdira 2014]
- 3700 mM-1 s-1 for Hydroxymethylbilane (mutant enzyme C73R/A69E, pH and temperature not specified in the publication); Homo sapiens [Ben Bdira 2014]

Specific activity:
- 0.25 µmol/min/mg (purified recombinant mutant Y166F); Synechococcus elongatus PCC 7942 = FACHB-805 [Roessner 2002]
- 25 µmol/min/mg (hydroxymethylbilane); Escherichia coli [Alwan 1989]
- 33.37 µmol/min/mg (pH not specified in the publication, temperature not specified in the publication); Homo sapiens [Fortian 2011a]
- 40 µmol/min/mg (purified recombinant wild-type); Synechococcus elongatus PCC 7942 = FACHB-805 [Roessner 2002]
- 54.7 µmol/min/mg; Homo sapiens [Omata 2004]
- 9.4 µmol/min/mg (hydroxymethylbilane); Bacillus subtilis [Stamford 1995]
- 9.7 µmol/min/mg; Rattus norvegicus [Li 2007]

Function:
- evolution (evolution of the segment swapped topology facilitates the evolution of enzyme function for this protein by influencing its dynamic properties); Homo sapiens, Thermus thermophilus [Szilagyi 2017]
- malfunction (congenital erythropoietic porphyria is a rare autosomal disease ultimately related to deleterious mutations in uroporphyrinogen III synthase. In absence or dysfunction of the enzyme, hydroxymethylbilane spontaneously degrades to the by-product uroporphyrinogen I, which cannot lead to the heme group and accumulates in the body, producing some of the symptoms observed in congenital erythropoietic porphyria patients, phenotype, structural and molecular basis, overview); Homo sapiens [Fortian 2011a]
- malfunction (congenital erythropoietic porphyria is the rarest autosomal recessive porphyria resulting from a deficiency of uroporphyrinogen III cosynthase); Homo sapiens [Moghbeli 2012]
- malfunction (congenital erythropoietic porphyria results from a deficiency in uroporphyrinogen III synthase enzyme activity); Homo sapiens [Ben Bdira 2014]
- malfunction (deficiency of uroporphyrinogen III synthase (UROS) causes congenital erythropoietic porphyria. The disease, originating from the inheritance of mutations within the UROS gene, presents a recessive form of transmission); Homo sapiens [Aguilera 2016]
- metabolism (S-adenosyl-L-methionine uroprophyrinogen III methyltransferase/synthase is a key bifunctional enzyme in the biosynthesis of cobalamin and other tetrapyrrols); Limosilactobacillus reuteri [Vannini 2011]
- metabolism (U3S is one of the key enzymes in the biosynthesis of tetrapyrrole compounds); Pseudomonas syringae [Peng 2011]
- physiological function (U3S catalyzes the cyclization of the linear hydroxymethylbilane to uroporphyrinogen III. Arg219 is the key residue important for the catalytic activity of psU3S, Tyr162 is important for activity); Pseudomonas syringae [Peng 2011]
- physiological function (UROIIIS catalyzes the cyclization of the linear tetrapyrrole hydroxymethylbilane to produce uroporphyrin III. A Cys in position 73 is not essential for the catalytic activity of the enzyme but its mutation to Arg speeds up the process of irreversible unfolding and aggregation); Homo sapiens [Fortian 2011b]
- physiological function (UROIIIS is the fourth enzyme of the biosynthetic route of the heme group and catalyzes the cyclization of the linear tetrapyrrol hydroxymethylbilane, inverting the configuration in one of the aromatic rings. It accelerates the production of uroporphyrinogen III (an energetically unfavorable chemical reaction) at the same time as it suppresses the spontaneous reaction pathway to yield uroporphyrinogen I); Homo sapiens [Fortian 2011a]

Expression:
- down-regulated (branchpoint sequence mutation markedly reduces the wild type transcript and enzyme activity); Homo sapiens [Bishop 2010]
- down-regulated (the efficiency of Uros gene suppression is developmentally regulated, being most effective in mature seedling leaves compared with newly emergent leaves); Hordeum vulgare [Ayliffe 2009]
- up-regulated (the hepatic and splenic URO-synthase activities are normal or elevated (1-1.6fold) compared with age and sex-matched feline control activities in the dominantly inherited acute intermittent porphyria lines); Felis catus [Clavero 2010]

Localisation:
- chloroplast (exclusive localization in chloroplasts, UROS has an N-terminal extension acting as a targeting sequence for import of the precursor protein of 34 kD into chloroplasts, followed by processing to the mature size of 29 kDa); Arabidopsis thaliana [Tan 2008]
- cytoplasm; Homo sapiens [Cunha 2007, Bishop 2010]
- cytosol; Homo sapiens [Fortian 2011a]

Source tissue:
- erythrocyte; Homo sapiens, Felis catus [Tsai 1987, Wright 1983, Frydman 1974, Clavero 2010]
- germ; Triticum aestivum [Stevens 1968]
- HEP-3B cell; Homo sapiens [Vargas 2008]
- Hep-G2 cell; Homo sapiens [Vargas 2008]
- intermediate cell mass (uroporphyrinogen III synthase forms pairs of bilateral stripes in the lateral mesoderm at the 15-somite stage. At 24 h post-fertilization, uroporphyrinogen III synthase is predominantly expressed in the intermediate cell mass (ICM) that is the major site of hematopoiesis. The expression is drastically suppressed in the bloodless mutants cloche and vlad tepes/gata 1 from 15-somite to 24hpf stages, indicating that both cloche abd vlad tepes/gata 1 are required for the induction and maitenance of uroporphyrinogen III synthase expression in intermediate cell mass); Danio rerio [Hanaoka 2007]
- K-562 cell (erythroleukemia cells); Homo sapiens [Vargas 2008]
- leaf; Triticum aestivum, Arabidopsis thaliana, Hordeum vulgare [Stevens 1968, Tan 2008, Ayliffe 2009]
- liver; Rattus norvegicus, Homo sapiens, Felis catus [Clement 1982, Kohashi 1984, Smythe 1988, Vargas 2008, Clavero 2010]
- lymphoblast; Homo sapiens [Bishop 2010]
- lymphocyte; Homo sapiens [Moghbeli 2012]
- spleen; Mus musculus, Felis catus [Levin 1971, Clavero 2010]
- YN-1 cell (erythroleukemia cells); Homo sapiens [Vargas 2008]

References:
[Hart 1985] Hart, G.J.; Battersby, A.R. Purification and properties of uroporphyrinogen III synthase (co-synthase) from Euglena gracilis (1985), Biochem. J., 232, 151-160.
[Tsai 1987] Tsai, S.F.; Bishop, D.F.; Desnick, R.J. Purification and properties of uroporphyrinogen III synthase from human erythrocytes (1987), J. Biol. Chem., 262, 1268-1273.
[Clement 1982] Clement, R.P.; Kohashi, M.; Piper, W.N. Rat hepatic uroporphyrinogen III cosynthase: Purification, properties and inhibition by metal ions (1982), Arch. Biochem. Biophys., 214, 657-667.
[Kohashi 1984] Kohashi, M.; Clement, R.P.; Tse, J.; Piper, W.N. Rat hepatic uroporphyrinogen III co-synthase. Purification and evidence for a bound folate coenzyme participating in the biosynthesis of uroprphyrinogen III (1984), Biochem. J., 220, 755-765.
[Alwan 1988] Alwan, A.F.; Jordan, P.M. Isolation of uroporphyrinogen III synthase from Escherichia coli (1988), Biochem. Soc. Trans., 16, 965-966.
[Smythe 1988] Smythe, E.; Williams, D.C. Rat liver uroporphyrinogen III synthase has similar properties to the enzyme from Euglena gracilis, including absence of a requirement for a reversibly bound cofactor for activity (1988), Biochem. J., 253, 275-279.
[Levin 1971] Levin, E.Y. Enzymatic properties of uroporphyrinogen III cosynthetase (1971), Biochemistry, 10, 4669-4675.
[Wright 1983] Wright, D.J.; Lim, C.K. Simultaneous determination of hydroxymethylbilane synthase and uroporphyrinogen III synthase in erythrocytes by high-performance liquid chromatography (1983), Biochem. J., 213, 85-88.
[Frydman 1974] Frydman, R.B.; Feinstein, G. Studies on porphobilinogen deaminase and uroporphyrinogen III cosynthase from human erythrocytes (1974), Biochim. Biophys. Acta, 350, 358-373.
[Stevens 1968] Stevens, E.; Frydman, B. Isolation and properties of wheat germ uroporphyrinogen III cosynthase (1968), Biochim. Biophys. Acta, 151, 429-437.
[Jordan 1980] Jordan, P.M.; Berry, A. Preuroporphyrinogen, a universal intermediate in the biosynthesis of uroporphyrinogen III (1980), FEBS Lett., 112, 86-88.
[Sasarman 1987] Sasarman, A.; Nepveu, A.; Echelard, Y.; Dymetryszyn, J.; Drolet, M.; Goyer, C. Molecular cloning and sequencing of the hemD gene of Escherichia coli K-12 and preliminary data on the uro operon (1987), J. Bacteriol., 169, 4257-4262.
[Stamford 1995] Stamford, N.P.J.; Capretta, A.; Battersby, A.R. Expression, purification and characterisation of the product from the Bacillus subtilis hemD gene, uroporphyrinogen III synthase (1995), Eur. J. Biochem., 231, 236-241.
[Alwan 1989] Alwan, A.F.; Mgbeje, B.I.A.; Jordan, P.M. Purification and properties of uroporphyrinogen III synthase (co-synthase) from an overproducing recombinant strain of Escherichia coli K-12 (1989), Biochem. J., 264, 397-402.
[Kohashi 1988] Kohashi, M. Folate binding protein in the heme biosynthesis. Purification and evidence for a bound folate coenzyme participating in the biosynthesis of uroporphyrinogen III (1988), Vitamins (Kyoto), 62, 541-547.
[Stark 1993] Stark, W.M.; Hawker, C.J.; Hart, G.J.; Philippides, A.; Petersen, P.M.; Lewis, J.D.; Leeper, F.J.; Battersby, A.R. Biosnthesis of porphyrins and related macrocycles. Part 40. Synthesis of a spiro-lactam related to the proposed spiro intermediate for porphyrin biosynthesis: Inhibition of cosynthetase (1993), J. Chem. Soc. Perkin Trans. I, 1993, 2875-2892.
[Stark 1986] Stark, W.M.; Hart, G.J.; Battersby, A.R. Synthetic studies on the proposed spiro intermediate for biosynthesis of the natural porphyrins: Inhibition of cosynthetase (1986), J. Chem. Soc. Chem. Commun., 1986, 465-467.
[Schubert 2002] Schubert, H.L.; Raux, E.; Matthews, M.A.; Phillips, J.D.; Wilson, K.S.; Hill, C.P.; Warren, M.J. Structural diversity in metal ion chelation and the structure of uroporphyrinogen III synthase (2002), Biochem. Soc. Trans., 30, 595-600.
[Mathews 2001] Mathews, M.A.; Schubert, H.L.; Whitby, F.G.; Alexander, K.J.; Schadick, K.; Bergonia, H.A.; Phillips, J.D.; Hill, C.P. Crystal structure of human uroporphyrinogen III synthase (2001), EMBO J., 20, 5832-5839.
[Roessner 2002] Roessner, C.A.; Ponnamperuma, K.; Scott, A.I. Mutagenesis identifies a conserved tyrosine residue important for the activity of uroporphyrinogen III synthase from Anacystis nidulans (2002), FEBS Lett., 525, 25-28.
[Bishop 2006] Bishop, D.F.; Johansson, A.; Phelps, R.; Shady, A.A.; Ramirez, M.C.; Yasuda, M.; Caro, A.; Desnick, R.J. Uroporphyrinogen III synthase knock-in mice have the human congenital erythropoietic porphyria phenotype, including the characteristic light-induced cutaneous lesions (2006), Am. J. Hum. Genet., 78, 645-658.
[Omata 2004] Omata, Y.; Sakamoto, H.; Higashimoto, Y.; Hayashi, S.; Noguchi, M. Purification and characterization of human uroporphyrinogen III synthase expressed in Escherichia coli (2004), J. Biochem., 136, 211-220.
[Hanaoka 2007] Hanaoka, R.; Dawid, I.B.; Kawahara, A. Cloning and expression of zebrafish genes encoding the heme synthesis enzymes uroporphyrinogen III synthase (UROS) and protoporphyrinogen oxidase (PPO) (2007), DNA Seq., 18, 54-60.
[Wiederholt 2006] Wiederholt, T.; Poblete-Gutierrez, P.; Gardlo, K.; Goerz, G.; Bolsen, K.; Merk, H.F.; Frank, J. Identification of mutations in the uroporphyrinogen III cosynthase gene in German patients with congenital erythropoietic porphyria (2006), Physiol. Res., 55, S85-S92.
[Li 2007] Li, N.; Ma, D.L.; Liu, X.; Wu, L.; Chu, X.; Wong, K.Y.; Li, D. Characterization of His-tagged rat uroporphyrinogen III synthase wild-type and variant enzymes (2007), Protein J., 26, 569-576.
[Cunha 2007] Cunha, L.; Kuti, M.; Bishop, D.F.; Mezei, M.; Zeng, L.; Zhou, M.M.; Desnick, R.J. Human uroporphyrinogen III synthase: NMR-based mapping of the active site (2007), Proteins, 71, 855-873.
[Tan 2008] Tan, F.; Cheng, Q.; Saha, K.; Heinemann, I.U.; Jahn, M.; Jahn, D.; Smith, A.G. Identification and characterization of the Arabidopsis gene encoding the tetrapyrrole biosynthesis enzyme uroporphyrinogen III synthase (2008), Biochem. J., 410, 291-299.
[Schubert 2008] Schubert, H.L.; Phillips, J.D.; Heroux, A.; Hill, C.P. Structure and mechanistic implications of a uroporphyrinogen III synthase-product complex (2008), Biochemistry, 47, 8648-8655.
[Fortian 2009] Fortian, A.; Castano, D.; Ortega, G.; Lain, A.; Pons, M.; Millet, O. Uroporphyrinogen III synthase mutations related to congenital erythropoietic porphyria identify a key helix for protein stability (2009), Biochemistry, 48, 454-461.
[Vargas 2008] Vargas, P.D.; Furuyama, K.; Sassa, S.; Shibahara, S. Hypoxia decreases the expression of the two enzymes responsible for producing linear and cyclic tetrapyrroles in the heme biosynthetic pathway (2008), FEBS J., 275, 5947-5959.
[Silva 2008] Silva, P.J.; Ramos, M.J. Comparative density functional study of models for the reaction mechanism of uroporphyrinogen III synthase (2008), J. Phys. Chem. B, 112, 3144-3148.
[Bishop 2010] Bishop, D.F.; Schneider-Yin, X.; Clavero, S.; Yoo, H.W.; Minder, E.I.; Desnick, R.J. Congenital erythropoietic porphyria: a novel uroporphyrinogen III synthase branchpoint mutation reveals underlying wild-type alternatively spliced transcripts (2010), Blood, 115, 1062-1069.
[Clavero 2010] Clavero, S.; Bishop, D.F.; Haskins, M.E.; Giger, U.; Kauppinen, R.; Desnick, R.J. Feline acute intermittent porphyria: a phenocopy masquerading as an erythropoietic porphyria due to dominant and recessive hydroxymethylbilane synthase mutations (2010), Hum. Mol. Genet., 19, 584-596.
[Kang 2009] Kang, T.; Oh, S.; Kim, M.; Lee, J.; Kim, S. Compound heterozygosity for a premature termination codon and missense mutation in the exon 10 of the uroporphyrinogen III cosynthase gene causes a severe phenotype of congenital erythropoietic porphyria (2009), J. Eur. Acad. Dermatol. Venereol., 23, 470-471.
[Ayliffe 2009] Ayliffe, M.A.; Agostino, A.; Clarke, B.C.; Furbank, R.; von Caemmerer, S.; Pryor, A.J. Suppression of the barley uroporphyrinogen III synthase gene by a Ds activation tagging element generates developmental photosensitivity (2009), Plant Cell, 21, 814-831.
[Fortian 2011a] Fortian, A.; Castano, D.; Gonzalez, E.; Lain, A.; Falcon-Perez, J.M.; Millet, O. Structural, thermodynamic, and mechanistical studies in uroporphyrinogen III synthase: Molecular basis of congenital erythropoietic porphyria (2011), Adv. Protein Chem. Struct. Biol., 83, 43-74.
[Peng 2011] Peng, S.; Zhang, H.; Gao, Y.; Pan, X.; Cao, P.; Li, M.; Chang, W. Crystal structure of uroporphyrinogen III synthase from Pseudomonas syringae pv. tomato DC3000 (2011), Biochem. Biophys. Res. Commun., 408, 576-581.
[Vannini 2011] Vannini, V.; Rodriguez, A.; Vera, J.L.; de Valdez, G.F.; Taranto, M.P.; Sesma, F. Cloning and heterologous expression of Lactobacillus reuteri uroporphyrinogen III synthase/methyltransferase gene (cobA/hemD): preliminary characterization (2011), Biotechnol. Lett., 33, 1625-1632.
[Fortian 2011b] Fortian, A.; Gonzalez, E.; Castano, D.; Falcon-Perez, J.M.; Millet, O. Intracellular rescue of the uroporphyrinogen III synthase activity in enzymes carrying the hotspot mutation C73R (2011), J. Biol. Chem., 286, 13127-13133.
[Ben Bdira 2014] Ben Bdira, F.; Gonzalez, E.; Pluta, P.; Lain, A.; Sanz-Parra, A.; Falcon-Perez, J.M.; Millet, O. Tuning intracellular homeostasis of human uroporphyrinogen III synthase by enzyme engineering at a single hotspot of congenital erythropoietic porphyria (2014), Hum. Mol. Genet., 23, 5805-5813.
[Moghbeli 2012] Moghbeli, M.; Maleknejad, M.; Arabi, A.; Abbaszadegan, M.R. Mutational analysis of uroporphyrinogen III cosynthase gene in Iranian families with congenital erythropoietic porphyria (2012), Mol. Biol. Rep., 39, 6731-6735.
[Aguilera 2016] Aguilera, P.; Badenas, C.; Whatley, S.D.; To-Figueras, J. Late-onset cutaneous porphyria in a patient heterozygous for a uroporphyrinogen III synthase gene mutation (2016), Br. J. Dermatol., 175, 1346-1350 .
[Szilagyi 2017] Szilagyi, A.; Gyoerffy, D.; Zavodszky, P. Segment swapping aided the evolution of enzyme function The case of uroporphyrinogen III synthase (2017), Proteins, 85, 46-53 .